tyramine/mescaline N-methyltransferase
KEGG ortholog K29213
Symbol: NMT
EC: 2.1.1.27, 2.1.1.-

## Pathways
* Biosynthesis of various alkaloids (map00996)
* Metabolic pathways (map01100)
* Biosynthesis of secondary metabolites (map01110)
